Asulam degradation pathway (EAWAG Biocatalysis/Biodegradation Database)

Asulam Pathway Map
Asulam (methyl N-(4-aminophenyl) sulfonylcarbamate) is a colorless crystalline solid used as a herbicide to control grasses and weeds on sugarcane and non croplands. This herbicide is mainly formulated and applied as asulam sodium salt. Asulam is 0.5% soluble in water while its salt is two hundred times more soluble. The half life of asulam in topsoil is up to 6 weeks (Balba et al., 1979).
According to the Environmental Protection Agency (EPA Asulam Fact Sheet) and some scientific evidence (Hu et al., 1992), asulam is considered a low toxic herbicide. Human exposure to asulam is mainly through diet. The Code of Federal Regulations (40 CFR 180.360) established a tolerance level of 0.1 ppm of asulam in sugarcane, but no additional information is reported for other food products. According to the EPA, asulam and its metabolites cannot exceed 272 ppb in surface water.
Aerobic degradation of asulam has been identified in Flavobacterium sp. (Walker, 1978), Curtobacterium sp. and Pseudomonas sp. (Balba et al., 1979). According to Balba, asulam is first transformed to sulfanilamide and then 4-aminobenzenesulfonate by two hydrolytic reactions. 4-Aminobenzenesulfonate is converted to 4-hydroxybenzenesulfonate and subsequent 1,2,4-benzenetriol by two oxidation reactions catalyzed by a monooxygenase and dioxygenase, respectively.
Organisms known to start this pathway: Curtobacterium sp.; Flavobacterium sp.; Pseudomonas sp..

Reactions in order from the starting compound:
1. asulam hydrolase (EC 3.5.1.-): Asulam (COC(=O)NS(=O)(=O)c1ccc(N)cc1) + H2O => Sulfanilamide (Nc1ccc(cc1)S(N)(=O)=O) + CH3OCO2-+ H+; rule bt0318: Carbamyl to Amine + Carbonate; reference: Balba MT, Khan MR, Evans WC. Biochem Soc Trans (1979) 7(2): 405-7.
2. sulfanilamide hydrolase (EC 3.10.1.-): Sulfanilamide (Nc1ccc(cc1)S(N)(=O)=O) + H2O => 4-Aminobenzenesulfonate (Nc1ccc(cc1)S([O-])(=O)=O) + NH4+; rule bt0144: Sulfonamide to Amine + Sulfonate; reference: Balba MT, Khan MR, Evans WC. Biochem Soc Trans (1979) 7(2): 405-7.
3. 4-aminobenzenesulfonate 3,4-dioxygenase (deaminating) (EC 1.14.12.-): 4-Aminobenzenesulfonate (Nc1ccc(cc1)S([O-])(=O)=O) + NAD(P)H + H+ + O2 => 4-Sulfocatechol (Oc1ccc(cc1O)S([O-])(=O)=O) + NAD(P)+ + NH3; rule bt0065: 1-Amino-2-unsubstituted aromatic to vic-Dihydroxyaromatic + Amine; reference: Blumel S, Contzen M, Lutz M, Stolz A, Knackmuss HJ. Appl Environ Microbiol (1998) 64(6): 2315-7.
4. 4-aminobenzenesulfonate 4-monooxygenase (EC 1.14.13.-): 4-Aminobenzenesulfonate (Nc1ccc(cc1)S([O-])(=O)=O) + NADH+ + H+ + 1/2O2 => 4-Sulfophenol (Oc1ccc(cc1)S([O-])(=O)=O) + NAD+ + NH3; rule bt0387: 4-Aminobenzenesulfonate derivative to 4-Hydroxybenzenesulfonate derivative; reference: Balba MT, Khan MR, Evans WC. Biochem Soc Trans (1979) 7(2): 405-7.
5. protocatechuate 3,4-dioxygenase typeII (EC 1.13.11.-): 4-Sulfocatechol (Oc1ccc(cc1O)S([O-])(=O)=O) + O2 => 3-Sulfomuconate ([O-]C(=O)\C=C/C(=C\C([O-])=O)/S([O-])(=O)=O); rule bt0254: vic-Dihydroxyaromatic to intradiol ring cleavage; reference: Blumel S, Contzen M, Lutz M, Stolz A, Knackmuss HJ. Appl Environ Microbiol (1998) 64(6): 2315-7.
6. 4-hydroxybenzenesulfonate 1,2-dioxygenase (EC 1.14.12.-): 4-Sulfophenol (Oc1ccc(cc1)S([O-])(=O)=O) + NADH + H+ + O2 => 1,2,4-Benzenetriol (Oc1ccc(O)c(O)c1) + HSO3-; via [4-Hydroxybenzenesulfonate-1,2-cis-diol]; rule bt0128: 1-Sulfo-2-unsubstituted aromatic to vic-Dihydroxyaromatic + Sulfonite; reference: Balba MT, Khan MR, Evans WC. Biochem Soc Trans (1979) 7(2): 405-7.
7. 4-sulfophenol 2-monooxygenase (EC 1.13.11.-): 4-Sulfophenol (Oc1ccc(cc1)S([O-])(=O)=O) + NADH + O2 + H+ => 4-Sulfocatechol (Oc1ccc(cc1O)S([O-])(=O)=O) + NAD+; rule bt0014: 1-Hydroxy-2-unsubstituted aromatic to 1,2-Dihydroxyaromatic; reference: Schleheck D, von Netzer F, Fleischmann T, Rentsch D, Huhn T, Cook AM, Kohler HP. Appl Environ Microbiol (2010) 76(1): 196-202.
8. 3-carboxymuconate cycloisomerase typeII (EC 5.3.3.-): 3-Sulfomuconate ([O-]C(=O)\C=C/C(=C\C([O-])=O)/S([O-])(=O)=O) => 4-Sulfomuconolactone ([O-]C(=O)CC1(OC(=O)C=C1)S([O-])(=O)=O); reference: Blumel S, Contzen M, Lutz M, Stolz A, Knackmuss HJ. Appl Environ Microbiol (1998) 64(6): 2315-7.
9. 4-sulfomuconolactone hydrolase (EC 3.1.1.92): 4-Sulfomuconolactone ([O-]C(=O)CC1(OC(=O)C=C1)S([O-])(=O)=O) + OH- => Maleylacetate ([O-]C(=O)CC(=O)\C=C/C([O-])=O) + HSO3-; reference: Blumel S, Contzen M, Lutz M, Stolz A, Knackmuss HJ. Appl Environ Microbiol (1998) 64(6): 2315-7.

Text map:
                   Asulam
             Flavobacterium sp.
             Curtobacterium sp.
              Pseudomonas sp.
                     |
                     |
                     | asulam
                     | hydrolase
                     |
                     v
               Sulfanilamide
                     |
                     |
                     | sulfanilamide
                     | hydrolase
                     |
                     v
	  4-Aminobenzenesulfonate
                     |
                     |
                     | 4-aminobenzenesulfonate
                     | 4-monooxygenase
                     |
                     v
         4-Hydroxybenzenesulfonate
                     |
                     |
                     | 4-hydroxybenzenesulfonate
                     | 1,2-dioxygenase
                     |
                     v
            1,2,4-Benzenetriol
                     |
                     |
                     |
                     v
                   to the
     2,4,5-Trichlorophenoxyacetic Acid
                  Pathway